dixdc1a (ZFIN:ZDB-GENE-030721-2)
GO-CAM causal activity model. Organism: Danio rerio.

Annotated activities:
- dixdc1a has identical protein binding; input dixdc1a [physical interaction: PMID 28798413]
- dixdc1a acts causally upstream of or within forebrain development [mutant phenotype: PMID 12526749]
- dixdc1a acts causally upstream of or within canonical Wnt signaling pathway [direct assay: PMID 12526749]
- dixdc1a acts causally upstream of or within camera-type eye development [mutant phenotype: PMID 12526749]